MNXR111429: R07845

Reaction: (2S,2'S)-Oscillol (MNXM65876) = (2S,2'S)-Oscillol 2,2'-di(alpha-L-fucoside) (MNXM9408)
Not balanced or not checked.

The same reaction in each source database:
- KEGG R07845: (2S,2'S)-Oscillol <=> (2S,2'S)-Oscillol 2,2'-di(alpha-L-fucoside)
- ModelSEED rxn07636 (R07845): (2S,2'S)-Oscillol = (2S,2'S)-Oscillol 2,2'-di(alpha-L-fucoside)
